# 3'-(hydroxy)phthioceranyl-2'-palmitoyl(stearoyl)-2-O-sulfo-alpha,alpha-trehalose:3'-(hydroxy)phthioceranyl-2'-palmitoyl(stearoyl)-2-O-sulfo-alpha,alpha-trehalose 6,6'-di(hydroxy)phthioceranyltransferase
KEGG reaction R12348

## Equation
3 3'-(Hydroxy)phthioceranyl-2'-palmitoyl(stearoyl)-2-O-sulfo-alpha,alpha-trehalose <=> 3,6,6'-Tris-(hydroxy)phthioceranyl-2-palmitoyl(stearoyl)-2'-sulfo-alpha,alpha-trehalose + 2 2'-Palmitoyl/stearoyl-2-O-sulfo-alpha,alpha-trehalose

## Compounds
* 3'-(Hydroxy)phthioceranyl-2'-palmitoyl(stearoyl)-2-O-sulfo-alpha,alpha-trehalose (C22094)
* 3,6,6'-Tris-(hydroxy)phthioceranyl-2-palmitoyl(stearoyl)-2'-sulfo-alpha,alpha-trehalose (C22095)
* 2'-Palmitoyl/stearoyl-2-O-sulfo-alpha,alpha-trehalose (C22096)

## Enzymes
* 3'-(hydroxy)phthioceranyl-2'-palmitoyl(stearoyl)-2-O-sulfo-trehalose (hydroxy)phthioceranyltransferase (EC 2.3.1.284)

## Orthologs
* 3'-(hydroxy)phthioceranyl-2'-palmitoyl(stearoyl)-2-O-sulfo-trehalose (hydroxy)phthioceranyltransferase (chp1, K23416)
